Cefoperazone
Rattus norvegicus, Comparative Toxicogenomics Database, MeSH D002438

Effects on cell and tissue processes:
- Cefoperazone affects carbonate dehydratase activity, in Eye (PMID 29457666)
- [Cefoperazone affects carbonate dehydratase activity] which affects regulation of lyase activity, in Eye (PMID 29457666)
- Cefoperazone results in decreased carbonate dehydratase activity, in Liver (PMID 29457666)
- [Cefoperazone results in decreased carbonate dehydratase activity] which results in increased negative regulation of lyase activity, in Liver (PMID 29457666)
